Organism: Homo sapiens
Source: iPTMnet

Substrates (phosphorylation sites) (6):
- FCGR2A (Fc gamma receptor IIa): Y280 (HPRD); Y287 (HPRD); Y303 (HPRD); Y288 (neXtProt); Y304 (neXtProt); PMID 8756631
- FCGR2B (Fc gamma receptor IIb): Y292 (HPRD); Y273 (HPRD); Y291 (HPRD); Y272 (HPRD); Y292 (neXtProt); PMID 8756631
- CD79B (CD79b molecule): Y196 (neXtProt); Y207 (neXtProt); PMID 7592958
- CD79A (CD79a molecule): Y188 (neXtProt); Y199 (neXtProt); PMID 7592958
- CGAS (cyclic GMP-AMP synthase): Y215 (UniProt); PMID 30356214
- FCGR2C (Fc gamma receptor IIc (gene/pseudogene)): Y294 (neXtProt); Y310 (neXtProt); PMID 8756631

Enzyme: BLK (BLK proto-oncogene, Src family tyrosine kinase)
